NAD(+) biosynthesis in Corynebacterium glutamicum (strain R)

Class: Cofactor biosynthesis

Sub-pathway: NAD(+) from deamido-NAD(+) (ammonia route)
Step 1 of 1: NH(3)-dependent NAD(+) synthetase, gene nadE (cgR_2441), UniProt A4QGT5, EC 6.3.1.5
  deamido-NAD(+) + NH4(+) + ATP = AMP + diphosphate + NAD(+) + H(+) [RHEA:21188]
  Function: Catalyzes the ATP-dependent amidation of deamido-NAD to form NAD. Uses ammonia as a nitrogen source.
  Evidence for the pathway: by sequence model
